EC 3.2.1.157: iota-carrageenase (BRENDA) (part 1 of 2)
Reaction: Endohydrolysis of (1->4)-beta-D-linkages between D-galactose 4-sulfate and 3,6-anhydro-D-galactose-2-sulfate in iota-carrageenans
Class: Hydrolases > Glycosylases > Glycosidases, i.e. enzymes that hydrolyse O- and S-glycosyl compounds
Synonyms: Cgi, CgiA, CgiB_Ce, endo-type iota-carrageenase, iota-carrageenase, iotase
MetaCyc pathways: iota-carrageenan degradation

Protein in Microbulbifer thermotolerans: cgiA (E3W9G3) [Hatada 2011, Zhu 2018, Ghanbarzadeh 2018, Xu 2019]
Reaction and mechanism in Microbulbifer thermotolerans: 4-O-sulfonato-beta-D-galactopyranosyl-(1-4)-3,6-anhydro-2-O-sulfonato-alpha-D-galactopyranosyl-(1-3)-4-O-sulfonato-beta-D-galactopyranosyl-(1-4)-3,6-anhydro-2-O-sulfonato-alpha-D-galactopyranosyl-(1-3)-4-O-sulfonato-beta-D-galactopyranosyl-(1-4)-3,6-anhyd (the enzyme hydrolyses the beta-(1->4) linkages in iota-carrageenans to produce a series of homologous, even-numbered oligosaccharides. The cleavage of glycosidic linkage catalyzed by iota-carrageenases also involves carboxylic acid-containing amino acid residues but, in contrast to kappa-carrageenases, it occurs via a direct, single displacement reaction by a water molecule, so that the configuration in the anomeric position is inverted) [Ghanbarzadeh 2018]
Natural substrates and products in Microbulbifer thermotolerans: iota-carrageenan + H2O -> iota-carratetraose [Zhu 2018]; iota-carrageenan + H2O -> ? [Ghanbarzadeh 2018]; kappa-, iota- and lambda-carrageenase display strict specificity for their substrates, namely kappa-, iota- and lambda-carrageenans, respectively. The enzymes discriminate the substrate probably by recognizing the sulfation pattern of the digalactose reapeting unit of the polysaccharide. iota-Carrageenas present conserved arginine residues in the catalytic site which are believed to interact with carrageenans in which both sugar residues in the disaccharide units are negatively charged [Ghanbarzadeh 2018]; iota-carrageenan + H2O -> iota-carrahexaose + iota-carratetraose + iota-carrabiose [Xu 2019]
Substrates and products in Microbulbifer thermotolerans: iota-carrageenan + H2O -> iota-neocarratetraose sulfate + iota-neocarrahexaose sulfate (the enzyme cleaves beta-1,4 linkages in iota-carrageenan to produce a high ratio of iota-carrageenan tetramer, more than 75% of the total product) [Hatada 2011]; the enzyme does not cleave the beta-1,4 linkages in kappa- or lambda-carrageenan [Hatada 2011]; analysis of hydrolysis products by thin layer chromatography, the endohydrolytic activity produces low molecular weight iota-carrageenan oligomers. The oligosaccharides observed include iota-carrageenan disaccharide (Dp2), tetrasaccharide (Dp4), and hexasaccharide (Dp6) [Xu 2019]
Metals and ions in Microbulbifer thermotolerans: Cs+ (in the presence of 0.1 M CsCl, 63% of maximal activity is observed) [Hatada 2011]; K+ (in the presence of 0.1 M KCl, 86% of maximal activity is observed) [Hatada 2011]; Li+ (in the presence of 0.1 M LiCl, 42% of maximal activity is observed) [Hatada 2011]; Na+ (the enzyme requires the Na+ ion for full activity, maximal activity is observed in the presence of 0.1 M NaCl. In buffer containing 10 mM NaCl, the enzyme activity decreases to 28% during 16 h incubation on ice) [Hatada 2011]; Ca2+ (activates) [Zhu 2018]; Na+ (activates) [Zhu 2018]; Ca2+ (activates 53% at 1 mM) [Xu 2019]; Mg2+ (activates 83% at 1 mM) [Xu 2019]; NaCl (absolutely required for activity, maximal activity at 0.2 M, about 70% of maximal activity at 0.1 M, 60% at 1.0 M) [Xu 2019]
Inhibitors (-) in Microbulbifer thermotolerans: EDTA [Zhu 2018]; Cu2+ (87% inhibition at 1 mM) [Xu 2019]; EDTA (30% inhibition at 1 mM) [Xu 2019]; Fe2+ (18% inhibition at 1 mM) [Xu 2019]; Fe3+ (96% inhibition at 1 mM) [Xu 2019]; K+ (25% inhibition at 1 mM) [Xu 2019]; Mn2+ (69% inhibition at 1 mM) [Xu 2019]; SDS (96% inhibition at 1 mM) [Xu 2019]; Zn2+ (95.5% inhibition at 1 mM) [Xu 2019]
Specific activity in Microbulbifer thermotolerans: 7.8 µmol/min/mg (culture supernatant, at pH 7.5 and 50°C) [Hatada 2011]; 80.6 µmol/min/mg (after 10.3fold purification, at pH 7.5 and 50°C) [Hatada 2011]; 80.6 µmol/min/mg (purified native enzyme, pH 7.5, temperature not specified in the publication) [Ghanbarzadeh 2018]; 124.55 µmol/min/mg (purified recombinant enzyme, pH 8.0, 45°C) [Xu 2019]
Function in Microbulbifer thermotolerans: evolution (the enzyme belongs to the glycosyl hydrolase family 82, GH82, phylogenetic analysis of carrageenases from different groups, overview) [Zhu 2018]; evolution (the enzyme belongs to the glycoside hydrolases family 82, GH 82. In spite of having specificities for structure-related substrates, kappa-, iota- and lambda-carrageenases do not share significant sequence homology, although all of them share some common binding site for ions important in stabilizing the enzyme) [Ghanbarzadeh 2018]; metabolism (the most important types of commercial carrageenans, namely kappa-, iota- and lambda-carrageenan, are esterified with one, two, and three sulfate groups per repeating disaccharide unit, being also called carrageenose 4'-sulfate, carrageenose 2,4'-disulfate, and carrageenose 2,6,2'-trisulfate, respectively. kappa-Carrageenans occur in the cell wall of some species of marine red algae, such as Chondrus sp., Gigartina sp., Eucheuma sp. and Iridaea sp. but is mostly extracted from tropical seaweed Euchema cottoni (also known as Kappaphycus alvarezii), while iota-carrageenans are mainly extracted from Eucheuma spinosum (also known as Eucheuma denticulatum). Because kappa- and iota-carrageenans are produced from my- and ny-carrageenans, respectively, during the extraction under alkaline at high temperatures or biosynthetically by a reaction catalyzed by the enzyme sulfohydrolase, these polysaccharides are often found in commercial samples. lambda-Carrageenans are extracted from red algae within the Gigartina and Chondrus genera, which produces this type of polysaccharide during the sporophytic stage. These algae are also a source of kappa- and iota-carrageenans when they are in the gametophytic stage, but because they produce mixed chain polysaccharide chains containing both kappa- and iota-units, extraction of kappa- and iota-carrageenans from the mentioned algae is preferred. Carrageenan classes based on the number and position of sulfate groups in the chain, overview. The sulfate and AD contents of commercial kappa-, iota-, and lambda-carrageenans have been determined by acid hydrolysis, infrared spectroscopy, and nuclear magnetic resonance (NMR) analyses and found to be, respectively, 25-30 and 28-35% for the kappa-type, 28-30 and 25-30% for iota-type and 32-39% and 0 for lambda-type, respectively) [Ghanbarzadeh 2018]
Variants in Microbulbifer thermotolerans: D359N (the mutant shows reduced activity compared to the wild type enzyme. Asp359 is not critical for catalysis) [Hatada 2011]
Subunits in Microbulbifer thermotolerans: monomer (1 * 55000, SDS-PAGE) [Hatada 2011]; x * 58000, recombinant enzyme, SDS-PAGE [Xu 2019]
Molecular weight in Microbulbifer thermotolerans: 54000 Da (gel filtration) [Hatada 2011]; 55000 Da (1 * 55000, SDS-PAGE) [Hatada 2011]; 55000 Da [Zhu 2018]
pH optimum in Microbulbifer thermotolerans: 7.5 [Hatada 2011, Ghanbarzadeh 2018]; 7 [Zhu 2018]; 8 (recombinant enzyme) [Xu 2019]
pH range in Microbulbifer thermotolerans: 7-10 (in a range of pH 7.0-10.0, the enzyme retains more than 80% of the original activity) [Hatada 2011]; 5-10 (activity range, recombinant enzyme, profile overview) [Xu 2019]
Temperature optimum in Microbulbifer thermotolerans: 50 °C (in 50 mM Tris-HCl, pH 7.5, containing 0.1 M NaCl and 1 mM CaCl2) [Hatada 2011]; 55 °C [Zhu 2018]; 45 °C (recombinant enzyme) [Xu 2019]
Temperature range in Microbulbifer thermotolerans: 40-60 °C [Hatada 2011]; 30-60 °C (activity range, recombinant enzyme, profile overview) [Xu 2019]
pH stability in Microbulbifer thermotolerans: 7-10 (purified enzyme, over 80% activity remaining) [Ghanbarzadeh 2018]; 5-10 (purified recombinant enzyme, over 60% activity remaining) [Xu 2019]
Thermal stability in Microbulbifer thermotolerans: 45 °C (the enzyme is stable up to 45°C in 50 mM Tris/HCl, pH 7.5, containing 0.1 M NaCl and 1 mM CaCl2 for 1 h. Incubation at 45°C inactivates the enzyme completely within 5 min at either condition of low NaCl concentration (less than 10 mM) or presence of 10 mM EDTA) [Hatada 2011]; 40 °C (purified recombinant enzyme, stable up to, inactivation at 50°C) [Xu 2019]
Cloning in Microbulbifer thermotolerans: expressed in Bacillus subtilis [Hatada 2011]; gene cgiA, sequence comparisons and phylogenetic analysis [Zhu 2018]; synthetic gene CGIOP, locus MF459059 in GenBank, codon-optimized gene encoding the iota-carrageenase without a signal peptide, cloned from gene cgiA of Microbulbifer thermotolerans strain JAMB-A94, construction of the integrative vector pBCGA, recombinant expression of extracellular His-tagged enzyme in Brevibacillus choshinensis strain HPD31-SP3, real-time PCR expression analysis, copy numbers of the CGIOP gene in different lines are approximately 5-6, respectively [Xu 2019]
Purification in Microbulbifer thermotolerans: ammonium sulfate precipitation, butyl-Toyopearl column chromatography, heparin affinity column chromatography, and Superdex 200 gel filtration [Hatada 2011]; native enzyme 10.3fold by gel filtration [Ghanbarzadeh 2018]; recombinant His-tagged enzyme from Brevibacillus choshinensis strain HPD31-SP3 by dialysis, nickel affinity chromatography, and gel filtration [Xu 2019]
Names used in Microbulbifer thermotolerans: CgiA [Hatada 2011, Zhu 2018, Ghanbarzadeh 2018, Xu 2019]

Protein in Cellulophaga sp.: cgiB (R9UQG9) (cgiB (R9UQG9): gene cgiB_Ce; cgiB (R9UQG9): isolated from the red alga Grateloupia livida collected from Qingdao coastal waters of China Yellow Sea, gene cgiB_Ce) [Ma 2013]
Natural substrates and products in Cellulophaga sp.: iota-carrageenan + H2O -> neo-iota-carratetraose [Ma 2013]; iota-carrageenan + H2O -> neo-iota-carratetraose (yielding neo-iota-carratetraose as the main product in the absence of NaCl) [Ma 2013]
Substrates and products in Cellulophaga sp.: iota-carrageenan + H2O -> neo-iota-carratetraose (the endo-type iota-carrageenase hydrolyzes beta-1,4-linkages of iota-carrageenan; product: neo-carratetraose is the main product with more than 80% of the total product) [Ma 2013]; iota-carrageenan + H2O -> neo-iota-carratetraose (the endo-type iota-carrageenase hydrolyzes beta-1,4-linkages of iota-carrageenan yielding neo-iota-carratetraose as the main product in the absence of NaCl, mass and NMR spectrometric product analysis, overview) [Ma 2013]; no activity towards jota-carrageenan, kappa-carrageenan or agarose [Ma 2013]
Metals and ions in Cellulophaga sp.: Ba2+ (118% activation at 1 mM) [Ma 2013]; Ca2+ (122% activation at 1 mM) [Ma 2013]; Fe2+ (174% activation at 1 mM) [Ma 2013]; K+ (134% activation at 10 mM) [Ma 2013]; Li+ (114% activation at 1 mM) [Ma 2013]; Mg2+ (149% activation at 1 mM) [Ma 2013]; Mn2+ (173% activation at 1 mM) [Ma 2013]; Na+ (166% activation at 500 mM) [Ma 2013]; NaCl (although its activity is enhanced by NaCl, the enzyme is active in the absence of NaCl) [Ma 2013]; Ni2+ (128% activation at 1 mM) [Ma 2013]
Inhibitors (-) in Cellulophaga sp.: Al3+ (56% inhibition at 1 mM) [Ma 2013]; Cu2+ (87% inhibition at 1 mM) [Ma 2013]; EDTA (90% inhibition at 1 mM) [Ma 2013]; Fe3+ (11% inhibition at 1 mM) [Ma 2013]; SDS (97% inhibition at 1 mM) [Ma 2013]; Zn2+ (49% inhibition at 1 mM) [Ma 2013]
Specific activity in Cellulophaga sp.: 1870 µmol/min/mg (pH 6.5, 45°C, with iota-carrageenan) [Ma 2013]; 1870 µmol/min/mg (purified enzyme, pH 6.5, 45°C) [Ma 2013]
Function in Cellulophaga sp.: evolution (the enzyme belongs to glycohydrolase family 82, GH82, forming a deeply branched cluster in the phylogenetic tree, along with Celly_2571 and CgiA3, distinct from other iota-carrageenases) [Ma 2013]; evolution (the enzyme belongs to the glycosyl hydrolase family 82, GH82) [Ma 2013]
Subunits in Cellulophaga sp.: x * 48071, sequence calculation [Ma 2013]; x * 48071, sequence calculation, x * 54000, recombinant His-tagged enzyme, SDS-PAGE [Ma 2013]
Molecular weight in Cellulophaga sp.: 48071 Da (x * 48071, sequence calculation) [Ma 2013]; 48071 Da (x * 48071, sequence calculation, x * 54000, recombinant His-tagged enzyme, SDS-PAGE) [Ma 2013]; 54000 Da (x * 48071, sequence calculation, x * 54000, recombinant His-tagged enzyme, SDS-PAGE) [Ma 2013]
pH optimum in Cellulophaga sp.: 6.5 [Ma 2013]
pH range in Cellulophaga sp.: 5-11 (activity range, overview) [Ma 2013]
Temperature optimum in Cellulophaga sp.: 45 °C [Ma 2013]
Temperature range in Cellulophaga sp.: 15-65 °C (activity range, overview) [Ma 2013]
pI in Cellulophaga sp.: 4.79 (sequence calculation) [Ma 2013]
pH stability in Cellulophaga sp.: 6-9 (purified recombinant His-tagged enzyme, 45°C, 24 h, stable) [Ma 2013]; 6-9.6 (stable at) [Ma 2013]; 10 (purified recombinant His-tagged enzyme, 45°C, 24 h, 60% activity remaining) [Ma 2013]; 11 (purified recombinant His-tagged enzyme, 45°C, 24 h, inactivation) [Ma 2013]
Thermal stability in Cellulophaga sp.: 40 °C (stable up to) [Ma 2013]; 40 °C (purified recombinant His-tagged enzyme, pH 6.5, 1 h, 80% activity remaining) [Ma 2013]; 40 °C (purified recombinant His-tagged enzyme, pH 6.5, 1 h, inactivation) [Ma 2013]; 50 °C (purified recombinant His-tagged enzyme, pH 6.5, 1 h, 60% activity remaining) [Ma 2013]
Cloning in Cellulophaga sp.: gene cgiB_Ce, DNA and amino acid sequence determination and analysis, phylogenetic analysis, recombinant expression in Escherichia coli strain BL21(DE3) [Ma 2013]; gene cgiB_Ce, DNA and amino acid sequence determination and analysis, phylogenetic analysis, recombinant expression of His-tagged enzyme in Escherichia coli strain BL21(DE3) [Ma 2013]
Purification in Cellulophaga sp.: recombinant enzyme from Escherichia coli strain BL21(DE3) culture supernatant by affinity chromatography [Ma 2013]; recombinant His-tagged enzyme from Escherichia coli strain BL21(DE3) by nickel affinity chromatography [Ma 2013]
Names used in Cellulophaga sp.: CgiB_Ce [Ma 2013]; endo-type iota-carrageenase [Ma 2013]; iota-carrageenase [Ma 2013]

Protein in Alteromonas fortis: studied in [Michel 2000, Michel 2001, Mennink-Kersten 2006, Jouanneau 2010a, Jouanneau 2010b, Rebuffet 2010, Prechoux 2013]; cgiA (Q9F5I8) [Michel 2003]
Natural substrates and products in Alteromonas fortis: iota-carrageenan + H2O -> hydrolyzed iota-carrageenan [Jouanneau 2010b]
Substrates and products in Alteromonas fortis: iota-carrageenan + H2O -> hydrolyzed iota-carrageenan (from an open conformation which allows the initial endo-attack of iota-carrageenan chains, the enzyme switches to a closed-tunnel form, consistent with its highly processive character) [Michel 2003]; iota-carrageenan + H2O -> hydrolyzed iota-carrageenan (hybrid kappa/iota-carrageeans extracted from Gigartina skottsbergii, Chondracanthus chamissoi, and Chondrus crispus are incubated with Pseudoalteromonas carrageenovora kappa-carrageenase and Alteromonas fortis iota-carrageenase. A low percentage of degradation is observed after treatment by iota-carrageenase, suggesting that long segments of iota-carrabiose or block of iota-carrageenan are low in abundance) [Mennink-Kersten 2006]; iota-carrageenan + H2O -> neo-iota-carratetraose + neo-iota-carrahexaose (product: most abundant products) [Jouanneau 2010a]; iota-/nu-carrageenan + H2O -> hydrolyzed iota/nu-carrageenan (product: the smallest hybrid is an octasaccharide with a iota-iota-nu-iota structure, the second fraction is composed of two decasaccharides with iota-iota-iota-nu-iota and iota-[iota/nu]iota-iota structures, the third fraction is a mixture of dodecasaccharides which contains at least a iota-iota-iota-iota-nu-iota oligosaccharide) [Jouanneau 2010b]; iota-carrageenan + H2O -> iota-neocarratetraose sulfate + iota-neocarrahexaose sulfate [Rebuffet 2010]; iota-carrageenan + H2O -> ? [Prechoux 2013]
Metals and ions in Alteromonas fortis: Ca2+ (enzyme contains three calcium binding sites involved in stabilizing the enzyme structure) [Michel 2001]; Na+ (the protein contains one sodium and one chloride binding site) [Michel 2001]
KM in Alteromonas fortis: 1.2 mM for iota-carrageenan (mutant enzyme H281A, at 40°C in 10 mM Tris, pH 8.0, and 100 mM NaCl) [Rebuffet 2010]; 2.4 mM for iota-carrageenan (mutant enzyme E310Q, at 40°C in 10 mM Tris, pH 8.0, and 100 mM NaCl) [Rebuffet 2010]; 8.5 mM for iota-carrageenan (wild type enzyme, at 40°C in 10 mM Tris, pH 8.0, and 100 mM NaCl) [Rebuffet 2010]
kcat in Alteromonas fortis: 4.1 s-1 for iota-carrageenan (mutant enzyme H281A, at 40°C in 10 mM Tris, pH 8.0, and 100 mM NaCl) [Rebuffet 2010]; 13.8 s-1 for iota-carrageenan (mutant enzyme E310Q, at 40°C in 10 mM Tris, pH 8.0, and 100 mM NaCl) [Rebuffet 2010]; 726.6 s-1 for iota-carrageenan (wild type enzyme, at 40°C in 10 mM Tris, pH 8.0, and 100 mM NaCl) [Rebuffet 2010]
kcat/KM in Alteromonas fortis: 3.42 mM-1 s-1 for iota-carrageenan (mutant enzyme H281A, at 40°C in 10 mM Tris, pH 8.0, and 100 mM NaCl) [Rebuffet 2010]; 5.75 mM-1 s-1 for iota-carrageenan (mutant enzyme E310Q, at 40°C in 10 mM Tris, pH 8.0, and 100 mM NaCl) [Rebuffet 2010]; 85.18 mM-1 s-1 for iota-carrageenan (wild type enzyme, at 40°C in 10 mM Tris, pH 8.0, and 100 mM NaCl) [Rebuffet 2010]
Variants in Alteromonas fortis: D247A (the enzymatic activity is completely abolished) [Rebuffet 2010]; E245Q (the enzymatic activity is completely abolished) [Rebuffet 2010]; E310Q (the Km value is reduced by a factor of about 4, the reduction in kcat by 50fold results in a substantial decrease in the overall enzyme efficiency (about 10fold)) [Rebuffet 2010]; H281A (the mutant shows 7fold decreased Km and 180fold decreased kcat value compared to the wild type enzyme with 4% relative efficiency) [Rebuffet 2010]; Q222E (the enzymatic activity is abolished) [Rebuffet 2010]; Q222K (the enzymatic activity is abolished) [Rebuffet 2010]
pH optimum in Alteromonas fortis: 7.5 (assay at) [Mennink-Kersten 2006]; 8 (assay at, recombinant enzyme) [Prechoux 2013]
Temperature optimum in Alteromonas fortis: 40 °C [Mennink-Kersten 2006]
Stability in Alteromonas fortis: enzyme contains three calcium binding sites involved in stabilizing the enzyme structure [Michel 2001]
Crystal structure in Alteromonas fortis: hanging-drop vapour-diffusion method using polyethylene glycol (MW = 6000) as a precipitant. Crystals belong to space group P2(1), with unit-cell parameters a = 56.75 A, b = 91.04 A, c = 125.01 A, beta = 93.4°. The unit cell contains two molecules in the asymmetric unit related by a non-crystallographic twofold axis. Crystals diffracted to 2.0 A resolution on a synchrotron beamline [Michel 2000]; native and selenomethionyl-iota-carrageenase. Single crystals are obtained with polyethylene glycol, and the presence of Ca2+ appears to be crucial for crystallization. High quality crystals, typically 0.25 * 0.25 * 0.15 mM in dimension are grown with 0.1 M sodium cacodylate at pH 6.5, 15-17% polyethylene glycol and 200 mM calcium acetate. Crystallization of Se-Met-iota-carrageenase is performed under similar conditions except for the addition of 1 mM dithiothreitol and the replacement of sodium cacodylate by imidazole to avoid the reaction between cacodylate and dithiothreitol. Crystal structure at 1.6 A resolution [Michel 2001]; concentration to 6 mg/ml using a dialyzing concentrator. The structure of iota-carrageenase bound to iota-carrageenan fragments is solved at 2.0 A resolution [Michel 2003]
Cloning in Alteromonas fortis: gene encoding iota-carrageenase flanked by a C-terminal hexahistidine tag and a N-terminal PelB signal peptide for targeting the gene product into Escherichia coli periplasm. The recombinant plasmid, referred to as pETIAf, is used to transform Escherichia coli BL21(DE3) strain harbouring pLysS plasmid [Michel 2000]; overexpressed in Escherichia coli BL21(DE3) [Mennink-Kersten 2006]; expressed in Escherichia coli BL21(DE3) cells [Jouanneau 2010a, Jouanneau 2010b]; expressed in Escherichia coli Origami (DE3) pLysS, BL21 (DE3), C41 (DE3), and C43 (DE3) cells [Rebuffet 2010]
Purification in Alteromonas fortis: purified by affinity chromoatography [Mennink-Kersten 2006]; Ni-Sepharose column chromatography, Source 15S column chromatography, gel filtration [Rebuffet 2010]
Application in Alteromonas fortis: analysis (usage of the enzyme for the analysis of the distribution of the carrabiose moieties in hybrid carrageenan chains, hybrid iota-/alpha-carrageenan, by Pseudoalteromonas atlantica a 4S-iota carrageenan sulfatase that converts iota-carrabiose into alapha-carrabiose units) [Prechoux 2013]
Names used in Alteromonas fortis: iota-carrageenase [Michel 2001, Mennink-Kersten 2006, Prechoux 2013]; Cgi [Rebuffet 2010]; iotase [Rebuffet 2010]

Protein in Wenyingzhuangia fucanilytica: A0A1B1Y261 [Zhu 2018, Shen 2017]
Natural substrates and products in Wenyingzhuangia fucanilytica: iota-carrageenan + H2O -> iota-carrabiose + iota-carratetraose [Zhu 2018]; iota-carrageenan + H2O -> iota-carratetraose + iota-carrabiose [Shen 2017]
Substrates and products in Wenyingzhuangia fucanilytica: iota-carrageenan + H2O -> iota-carratetraose + iota-carrabiose (commercial substrate type II, the major end product is iota-carrageenan tetrasaccharide, hydrolytic pattern analysis by mass spectrometry) [Shen 2017]; the recombinant enzyme exhibits slight effects on kappa-carrageenan (0.27 U/mg) and lambda-carrageenan (0.52 U/mg), those activities are two orders lower than that on iota-carrageenan, and may be attributed to the iota-carrageenan impurity in kappa-carrageenan and lambda-carrageenan substrates [Shen 2017]
Metals and ions in Wenyingzhuangia fucanilytica: Na+ (activates) [Zhu 2018]; KCl (activates at 0.1 M, inhibitory at over 0.3 M) [Shen 2017]; poor effect by Mg2+ [Shen 2017]; NaCl (activates at 0.1 M, inhibitory at over 0.3 M) [Shen 2017]
Inhibitors (-) in Wenyingzhuangia fucanilytica: Hg2+ [Zhu 2018]; SDS [Zhu 2018]; Zn2+ [Zhu 2018]; 2-mercaptoethanol (23% inhibition at 1 mM) [Shen 2017]; Ca2+ (6% inhibition at 1 mM) [Shen 2017]; Cd2+ (26% inhibition at 1 mM) [Shen 2017]; EDTA (43% inhibition at 1 mM) [Shen 2017]; Hg2+ (91% inhibition at 1 mM) [Shen 2017]; KCl (activates at 0.1 M, inhibitory at over 0.3 M) [Shen 2017]; Mn2+ (13% inhibition at 1 mM) [Shen 2017]; NaCl (activates at 0.1 M, inhibitory at over 0.3 M) [Shen 2017]; SDS (87% inhibition at 1 mM) [Shen 2017]; Zn2+ (64% inhibition at 1 mM) [Shen 2017]
KM in Wenyingzhuangia fucanilytica: 0.00112 mM for iota-carrageenan (pH 8.0, 25°C) [Zhu 2018]; Michaelis-Menten kinetics [Shen 2017]; 0.00112 mM for iota-carrageenan (pH 8.0, 30°C, recombinant enzyme) [Shen 2017]
kcat in Wenyingzhuangia fucanilytica: 560.75 s-1 for iota-carrageenan (pH 8.0, 30°C, recombinant enzyme) [Shen 2017]
Specific activity in Wenyingzhuangia fucanilytica: 11.55 µmol/min/mg (substrate iota-carrageenan, pH 8.0, 30°C, recombinant enzyme) [Shen 2017]
Function in Wenyingzhuangia fucanilytica: evolution (the enzyme belongs to the glycosyl hydrolase family 82, GH82, phylogenetic analysis of carrageenases from different groups, overview) [Zhu 2018]
Localisation in Wenyingzhuangia fucanilytica: intracellular [Shen 2017]
Subunits in Wenyingzhuangia fucanilytica: x * 55000, recombinant His-tagged enzyme, SDS-PAGE, x * 57196, sequence calculation [Shen 2017]
Molecular weight in Wenyingzhuangia fucanilytica: 55000 Da [Zhu 2018]
pH optimum in Wenyingzhuangia fucanilytica: 8 [Zhu 2018, Shen 2017]
Temperature optimum in Wenyingzhuangia fucanilytica: 25 °C [Zhu 2018, Shen 2017]
pH stability in Wenyingzhuangia fucanilytica: 5-9 (purified recombinant His-tagged enzyme, stable at) [Shen 2017]
Thermal stability in Wenyingzhuangia fucanilytica: 30 °C (purified recombinant His-tagged enzyme, stable up to, 97% and 84% of the initial activity is retained after 24 h at 4°C and 25°C) [Shen 2017]
Storage in Wenyingzhuangia fucanilytica: 4°C, purified recombinant His-tagged enzyme, 84% of initial activity remains after 30 days storage at 4°C without any protective additives [Shen 2017]
Cloning in Wenyingzhuangia fucanilytica: gene cgi82A, recombinant expression of His6-tagged enzyme in Escherichia coli [Shen 2017]
Purification in Wenyingzhuangia fucanilytica: recombinant His6-tagged enzyme from Escherichia coli by nickel affinity chromatography [Shen 2017]
Application in Wenyingzhuangia fucanilytica: synthesis (the enzyme can be utilized as a potential biocatalyst for producing iota-carrageenan oligosaccharides with different polymerization degrees) [Shen 2017]
Names used in Wenyingzhuangia fucanilytica: CgiA [Zhu 2018]; AXE80_00300 [Shen 2017]; Cgi82A [Shen 2017]; GH82 iota-carrageenase [Shen 2017]

Protein in Flavobacterium sp. YS-80-122: A0A1W5QBK3 [Zhu 2018]; A0A1W5QBK3 (isolated from the Yellow Sea sediment) [Li 2017]
Natural substrates and products in Flavobacterium sp. YS-80-122: iota-carrageenan + H2O -> iota-carratetraose + iota-carrabiose [Zhu 2018]; iota-carrageenan + H2O -> ? [Li 2017]
Substrates and products in Flavobacterium sp. YS-80-122: iota-carrageenan + H2O -> neo-iota-carratetraose + ? (CgiF is an endo-type iota-carrageenase that hydrolyzes beta-1,4-linkages of iota-carrageenan, yielding neo-iota-carratetraose as the main product) [Li 2017]
Metals and ions in Flavobacterium sp. YS-80-122: Ca2+ (activates) [Zhu 2018, Li 2017]; K+ (activates) [Zhu 2018, Li 2017]; Mg2+ (activates) [Zhu 2018, Li 2017]; Na+ (activates) [Zhu 2018]; NaCl (activates) [Li 2017]
Inhibitors (-) in Flavobacterium sp. YS-80-122: Cu2+ [Zhu 2018, Li 2017]; EDTA [Zhu 2018, Li 2017]; SDS [Zhu 2018, Li 2017]; Zn2+ [Zhu 2018, Li 2017]; Al3+ [Li 2017]; Fe3+ [Li 2017]; Li+ [Li 2017]; Mn2+ [Li 2017]; NH4+ [Li 2017]
Specific activity in Flavobacterium sp. YS-80-122: 1207.8 µmol/min/mg (purified recombinant enzyme, pH 7.6, 30°C) [Li 2017]
Function in Flavobacterium sp. YS-80-122: evolution (the enzyme belongs to the glycosyl hydrolase family 82, GH82, phylogenetic analysis of carrageenases from different groups, overview) [Zhu 2018]; evolution (the enzyme belongs to the glycosyl hydrolase family 82, GH82) [Li 2017]; physiological function (iota-carrageenases play a role in marine iota-carrageenan degradation, and their enzymatic hydrolysatesare thought to be excellent antioxidants) [Li 2017]
Source tissue in Flavobacterium sp. YS-80-122: culture condition:iota-carrageen-grown cell [Li 2017]
Subunits in Flavobacterium sp. YS-80-122: x * 50000, recombinant His-tagged enzyme, SDS-PAGE, x * 51000, aboout, sequence calculation [Li 2017]
Molecular weight in Flavobacterium sp. YS-80-122: 51000 Da [Zhu 2018]
pH optimum in Flavobacterium sp. YS-80-122: 7.6 [Zhu 2018, Li 2017]
pH range in Flavobacterium sp. YS-80-122: 5-10.6 (activity range, profile overview) [Li 2017]
Temperature optimum in Flavobacterium sp. YS-80-122: 30 °C [Zhu 2018, Li 2017]
Temperature range in Flavobacterium sp. YS-80-122: 5-50 °C (activity range, CgiF is a cold-adapted iota-carrageenase with 36.5% and 57% of maximal activity at 10°C and 15°C, respectively, maximal activity at 30°C, profile overview) [Li 2017]
Thermal stability in Flavobacterium sp. YS-80-122: 50 °C (over 80% activity remaining at 0-30°C, 5-10% at 50°C) [Li 2017]
Cloning in Flavobacterium sp. YS-80-122: gene cgiF, sequence comparisons and phylogenetic analysis [Zhu 2018]; gene cgiF, sequence comparisons and phylogenetic analysis, recombinant expression of His-tagged enzyme in Escherichia coli strain BL21(DE3), subcloning in Escherichia coli strain DH5alpha [Li 2017]
Purification in Flavobacterium sp. YS-80-122: recombinant His-tagged enzyme from Escherichia coli strain BL21(DE3) by nickel affinity chromatography [Li 2017]
Application in Flavobacterium sp. YS-80-122: industry (CgiF is an excellent candidate for industrial applications in production of iota-carrageen oligosaccharides from seaweed polysaccharides) [Li 2017]
Names used in Flavobacterium sp. YS-80-122: cgiF [Zhu 2018, Li 2017]; endo-type iota-carrageenase [Li 2017]

References:
[Michel 2000] Michel, G.; Flament, D.; Barbeyron, T.; Vernet, T.; Kloareg, B.; Dideberg, O. Expression, purification, crystallization and preliminary X-ray analysis of the iota-carrageenase from Alteromonas fortis (2000), Acta Crystallogr. Sect. D, 56, 766-768.
[Michel 2001] Michel, G.; Chantalat, L.; Fanchon, E.; Henrissat, B.; Kloareg, B.; Dideberg, O. The iota-carrageenase of Alteromonas fortis. A beta-helix fold-containing enzyme for the degradation of a highly polyanionic polysaccharide (2001), J. Biol. Chem., 276, 40202-40209.
[Michel 2003] Michel, G.; Helbert, W.; Kahn, R.; Dideberg, O.; Kloareg, B. The structural bases of the processive degradation of iota-carrageenan, a main cell wall polysaccharide of red algae (2003), J. Mol. Biol., 334, 421-433.
[Mennink-Kersten 2006] Mennink-Kersten, M.A.; Ruegebrink, D.; Wasei, N.; Melchers, W.J.; Verweij, P.E. In vitro release by Aspergillus fumigatus of galactofuranose antigens, 1,3-beta-D-glucan, and DNA, surrogate markers used for diagnosis of invasive aspergillosis (2006), J. Clin. Microbiol., 44, 1711-1718.
[Jouanneau 2010a] Jouanneau, D.; Boulenguer, P.; Mazoyer, J.; Helbert, W. Complete assignment of 1H and 13C NMR spectra of standard neo-iota-carrabiose oligosaccharides (2010), Carbohydr. Res., 345, 547-551.
[Jouanneau 2010b] Jouanneau, D.; Boulenguer, P.; Mazoyer, J.; Helbert, W. Enzymatic degradation of hybrid iota-/nu-carrageenan by Alteromonas fortis iota-carrageenase (2010), Carbohydr. Res., 345, 934-940.
[Rebuffet 2010] Rebuffet, E.; Barbeyron, T.; Jeudy, A.; Jam, M.; Czjzek, M.; Michel, G. Identification of catalytic residues and mechanistic analysis of family GH82 iota-carrageenases (2010), Biochemistry, 49, 7590-7599.
[Hatada 2011] Hatada, Y.; Mizuno, M.; Li, Z.; Ohta, Y. Hyper-production and characterization of the iota-carrageenase useful for iota-carrageenan oligosaccharide production from a deep-sea bacterium, Microbulbifer thermotolerans JAMB-A94T, and insight into the unusual catalytic mechanism (2011), Mar. Biotechnol., 13, 411-422.
[Ma 2013] Ma, S.; Tan, Y.L.; Yu, W.G.; Han, F. Cloning, expression and characterization of a new iota-carrageenase from marine bacterium, Cellulophaga sp. (2013), Biotechnol. Lett., 35, 1617-1622.
[Prechoux 2013] Prechoux, A.; Genicot, S.; Rogniaux, H.; Helbert, W. Controlling carrageenan structure using a novel formylglycine-dependent sulfatase, an endo-4S-iota-carrageenan sulfatase (2013), Mar. Biotechnol., 15, 265-274.
[Zhu 2018] Zhu, B.; Ni, F.; Sun, Y.; Zhu, X.; Yin, H.; Yao, Z.; Du, Y. Insight into carrageenases major review of sources, category, property, purification method, structure, and applications (2018), Crit. Rev. Biotechnol., 38, 1261-1276 .
[Li 2017] Li, S.; Hao, J.; Sun, M. Cloning and characterization of a new cold-adapted and thermo-tolerant iota-carrageenase from marine bacterium Flavobacterium sp. YS-80-122 (2017), Int. J. Biol. Macromol., 102, 1059-1065 .
[Shen 2017] Shen, J.; Chang, Y.; Dong, S.; Chen, F. Cloning, expression and characterization of a iota-carrageenase from marine bacterium Wenyingzhuangia fucanilytica A biocatalyst for producing iota-carrageenan oligosaccharides (2017), J. Biotechnol., 259, 103-109 .
[Ghanbarzadeh 2018] Ghanbarzadeh, M.; Golmoradizadeh, A.; Homaei, A. Carrageenans and carrageenases versatile polysaccharides and promising marine enzymes (2018), Phytochem. Rev., 17, 535-571 .
[Xu 2019] Xu, Y.; Mao, W.; Gao, W.; Chi, Z.; Chi, Z.; Liu, G. Efficient production of a recombinant iota-carrageenase in Brevibacillus choshinensis using a new integrative vector for the preparation of iota-carrageenan oligosaccharides (2019), Process Biochem., 76, 68-76 .